A KEGG ortholog group

Reactions catalysed
* 3''-Oxogentamicin A2 + L-Glutamate <=> 3''-Amino-3''-deoxygentamicin A2 + 2-Oxoglutarate (R11291)

Pathways
* Neomycin, kanamycin and gentamicin biosynthesis (map00524)
* Biosynthesis of secondary metabolites (map01110)

Name of this ortholog: pyridoxal phosphate-dependent aminotransferase
KEGG ortholog K20591
Symbol: genS2, gtmD, gntF
EC: 2.6.1.-

Cross-references
* COG: COG0399

References
* Huang C et al. Delineating the biosynthesis of gentamicin x2, the common precursor of the gentamicin C antibiotic complex. Chem Biol 22:251-61 (2015) doi:10.1016/j.chembiol.2014.12.012
